Deoxynucleoside 3'-phosphate
KEGG compound C00675
Also called: 2'-Deoxyribonucleoside 3'-phosphate

[Properties]
  Formula: C5H10O6PR

[Reactions]
  Deoxynucleoside 3'-phosphate + H2O <=> Deoxynucleoside + Orthophosphate (R02751, EC 3.1.3.34)

[Comment]
  Generic compound in reaction hierarchy

[Cross-references]
  PubChem: 3944
